ModelSEED biochemistry: EC 1.3.3

118 reactions.

rxn11945 | PQQ recharge using O2 | O2 + 2 PQQH2 => 2 H2O + 2 Pyrroloquinoline-quinone | EC 1.3.3.-
rxn16176 | aclacinomycin A:oxygen oxidoreductase | O2 + Aclacinomycin A => H2O2 + Aclacinomycin Y | EC 1.3.3.-, 1.3.3.14; KEGG R09335; MetaCyc RXN-14688, RXN-14877; Rhea 37791, 37792, 37793, 37794
rxn22214 | RXN-11887.c | NADH + O2 + 5alpha-Cholesta-7,24-dien-3beta-ol + FERRICYTOCHROME-B5 <=> H2O + NAD + 7-Dehydrodesmosterol + FERROCYTOCHROME-B5 | EC 1.3.3.-; MetaCyc RXN-11887; not balanced as written (MI:H:-1/O:-1)
rxn23901 | RXN-4209.c | avenasterol => 2 H+ + 5-Dehydroavenasterol | EC 1.3.3.-; MetaCyc RXN-4209; not balanced as written (CI:2)
rxn24331 | RXN-7617.c | O2 + Gibberellin A4 + Donor-H2 <=> 2 H2O + Gibberellin A7 + Acceptor | EC 1.3.3.-; MetaCyc RXN-7617; not balanced as written (CPDFORMERROR)
rxn24335 | RXN-7625.c | O2 + Gibberellin A9 + Donor-H2 <=> 2 H2O + Acceptor + GA120 | EC 1.3.3.-; MetaCyc RXN-7625; not balanced as written (CPDFORMERROR)
rxn24481 | RXN-7856.c | O2 + CBGA <=> H2O2 + 5-hydroxy-2-methyl-2-(4-methylpent-3-enyl)-7-pentyl-chromene-6-carboxylic acid | EC 1.3.3.-; MetaCyc RXN-7856
rxn43340 | unnamed reaction | O2 + (2S)-Methylsuccinyl-CoA => H2O2 + Mesaconyl-CoA | EC 1.3.3.M3; MetaCyc RXN-18381
rxn01360 | (S)-dihydroorotate:fumarate oxidoreductase | O2 + S-Dihydroorotate => H2O2 + Orotate | EC 1.3.3.1, 1.3.98.1; KEGG R01867; MetaCyc RXN-9929; BiGG DHORD, DHORD1, DHORDfum, DHORDi, URA1; also called (DHO) dehydrogenase; (S)-Dihydroorotate:oxygen oxidoreductase; (S)-dihydroorotate:oxygen oxidoreductase; 4,5-L-dihydroorotate:oxygen oxidoreductase
rxn08335 | (S)-dihydroorotate:quinone oxidoreductase | S-Dihydroorotate + Ubiquinone-8 => Orotate + Ubiquinol-8 | EC 1.3.3.1, 1.3.5.2; MetaCyc DIHYDROOROTATE-DEHYDROGENASE-RXN, RXN0-6491; BiGG DH or D2, DHORD2; Rhea 28687, 28688, 28689, 28690; also called (S)-dihydroorotate:(acceptor) oxidoreductase; (S)-dihydroorotate:acceptor oxidoreductase; DHOD; DHOD (ambiguous)
rxn08336 | dihydroorotic acid (menaquinone-8) | S-Dihydroorotate + Menaquinone 8 <=> Orotate + Menaquinol 8 | EC 1.3.3.1; BiGG DHORD5; Rhea 29199, 29200, 29201, 29202
rxn27812 | Dihydroorotate dehydrogenase | O2 + S-Dihydroorotate => H2O2 + Orotate | EC 1.3.3.1, 1.3.98.1; KEGG R01867; MetaCyc RXN-9929; BiGG DHORD, DHORD1, DHORDfum, DHORDi, URA1; also called (DHO) dehydrogenase; (S)-Dihydroorotate:oxygen oxidoreductase; (S)-dihydroorotate:fumarate oxidoreductase; (S)-dihydroorotate:oxygen oxidoreductase; obsolete duplicate of rxn01360, rxn27813, rxn35450, rxn38082
rxn27813 | Dihydroorotate dehydrogenase | O2 + S-Dihydroorotate => H2O2 + Orotate | EC 1.3.3.1, 1.3.98.1; KEGG R01867; MetaCyc RXN-9929; BiGG DHORD, DHORD1, DHORDfum, DHORDi, URA1; also called (DHO) dehydrogenase; (S)-Dihydroorotate:oxygen oxidoreductase; (S)-dihydroorotate:fumarate oxidoreductase; (S)-dihydroorotate:oxygen oxidoreductase; obsolete duplicate of rxn01360, rxn27812, rxn35450, rxn38082
rxn34028 | Lumped Orotate Synthesis | 0.5 O2 + H+ + N-Carbamoyl-L-aspartate => 2 H2O + Orotate | EC 1.3.3.1, 3.5.2.3; dG'0 -50.4 +/- 0.7 kcal/mol (eQuilibrator)
rxn35450 | dihydroorotate oxidase, mitochondria | O2 + S-Dihydroorotate => H2O2 + Orotate | EC 1.3.3.1, 1.3.98.1; KEGG R01867; MetaCyc RXN-9929; BiGG DHORD, DHORD1, DHORDfum, DHORDi, URA1; also called (DHO) dehydrogenase; (S)-Dihydroorotate:oxygen oxidoreductase; (S)-dihydroorotate:fumarate oxidoreductase; (S)-dihydroorotate:oxygen oxidoreductase; obsolete duplicate of rxn01360, rxn27812, rxn27813, rxn38082
rxn36702 | (S)-dihydroorotate:quinone oxidoreductase | S-Dihydroorotate + Ubiquinone-8 => Orotate + Ubiquinol-8 | EC 1.3.3.1, 1.3.5.2; MetaCyc DIHYDROOROTATE-DEHYDROGENASE-RXN, RXN0-6491; BiGG DH or D2, DHORD2; Rhea 28687, 28688, 28689, 28690; also called (S)-dihydroorotate:(acceptor) oxidoreductase; (S)-dihydroorotate:acceptor oxidoreductase; DHOD; DHOD (ambiguous); obsolete duplicate of rxn08335, rxn37676, rxn38081
rxn37676 | DIHYDROOROTATE-DEHYDROGENASE-RXN.w.araexp.CPD-9956_UBIQUINONE-8 | S-Dihydroorotate + Ubiquinone-8 => Orotate + Ubiquinol-8 | EC 1.3.3.1, 1.3.5.2; MetaCyc DIHYDROOROTATE-DEHYDROGENASE-RXN, RXN0-6491; BiGG DH or D2, DHORD2; Rhea 28687, 28688, 28689, 28690; also called (S)-dihydroorotate:(acceptor) oxidoreductase; (S)-dihydroorotate:acceptor oxidoreductase; (S)-dihydroorotate:quinone oxidoreductase; DHOD; obsolete duplicate of rxn08335, rxn36702, rxn38081
rxn38081 | DHOdehase | S-Dihydroorotate + Ubiquinone-8 => Orotate + Ubiquinol-8 | EC 1.3.3.1, 1.3.5.2; MetaCyc DIHYDROOROTATE-DEHYDROGENASE-RXN, RXN0-6491; BiGG DH or D2, DHORD2; Rhea 28687, 28688, 28689, 28690; also called (S)-dihydroorotate:(acceptor) oxidoreductase; (S)-dihydroorotate:acceptor oxidoreductase; (S)-dihydroorotate:quinone oxidoreductase; DHOD; obsolete duplicate of rxn08335, rxn36702, rxn37676
rxn38082 | dihydroorotate dehydrogenase (ambiguous) | O2 + S-Dihydroorotate => H2O2 + Orotate | EC 1.3.3.1, 1.3.98.1; KEGG R01867; MetaCyc RXN-9929; BiGG DHORD, DHORD1, DHORDfum, DHORDi, URA1; also called (DHO) dehydrogenase; (S)-Dihydroorotate:oxygen oxidoreductase; (S)-dihydroorotate:fumarate oxidoreductase; (S)-dihydroorotate:oxygen oxidoreductase; obsolete duplicate of rxn01360, rxn27812, rxn27813, rxn35450
rxn02303 | Coproporphyrinogen:oxygen oxidoreductase(decarboxylating) | O2 + 2 H+ + CoproporphyrinogenIII => 2 H2O + 2 CO2 + ProtoporphyrinogenIX | EC 1.3.3.3; KEGG R03220; MetaCyc RXN0-1461; BiGG CPPPGO; Rhea 18257, 18258, 18259, 18260; also called coproporphyrinogen III oxidase; coproporphyrinogen oxidase; coproporphyrinogen oxidase (O2 required); coproporphyrinogen:oxygen oxidoreductase (decarboxylating)
rxn25989 | coproporphyrinogen III oxidase | O2 + 2 H+ + CoproporphyrinogenIII => 2 H2O + 2 CO2 + ProtoporphyrinogenIX | EC 1.3.3.3; KEGG R03220; MetaCyc RXN0-1461; BiGG CPPPGO; Rhea 18257, 18258, 18259, 18260; also called Coproporphyrinogen:oxygen oxidoreductase(decarboxylating); coproporphyrinogen oxidase; coproporphyrinogen oxidase (O2 required); coproporphyrinogen:oxygen oxidoreductase (decarboxylating); obsolete duplicate of rxn02303
rxn34012 | Lumped Chlorophyllide A Synthesis | 3.5 O2 + 2 H+ + Hydroxymethylbilane => 6 H2O + 6 CO2 + Protoporphyrin | EC 1.3.3.3, 1.3.3.4, 4.1.1.37, 4.2.1.75; not balanced as written (MI:H:4/O:-2|CI:4)
rxn02304 | protoporphyrinogen-IX:oxygen oxidoreductase | 3 O2 + 2 ProtoporphyrinogenIX <=> 6 H2O + 2 Protoporphyrin | EC 1.3.3.4; KEGG R03222; MetaCyc PROTOPORGENOXI-RXN; BiGG PPPGOm; also called HemG; HemY; PPO; Protox
rxn09179 | protoporphyrinogen oxidase (aerobic) | 1.5 O2 + ProtoporphyrinogenIX <=> 3 H2O + Protoporphyrin | EC 1.3.3.4; BiGG PPPGO; also called protoporphyrinogenoxidase-aerobic
rxn09180 | protoporphyrinogen oxidase (anaerobic) | 3 Fumarate + ProtoporphyrinogenIX <=> 3 Succinate + Protoporphyrin | EC 1.3.3.4; BiGG PPPGO3
rxn20627 | protoporphyrinogen oxidase | 3 O2 + ProtoporphyrinogenIX <=> 3 H2O2 + Protoporphyrin | EC 1.3.3.4; KEGG R03222; MetaCyc PROTOPORGENOXI-RXN; Rhea 25576, 25577, 25578, 25579; also called HemG; HemY; PPO; Protox
rxn28099 | PROTOPORGENOXI-RXN.d | 3 O2 + ProtoporphyrinogenIX <=> 3 H2O2 + Protoporphyrin | EC 1.3.3.4; KEGG R03222; MetaCyc PROTOPORGENOXI-RXN; Rhea 25576, 25577, 25578, 25579; also called HemG; HemY; PPO; Protox; obsolete duplicate of rxn20627
rxn28460 | Protoporphyrinogen oxidase | 3 O2 + 6 H+ + ProtoporphyrinogenIX => 6 H2O + Protoporphyrin | EC 1.3.3.4; also called Protoporphyrinogen-IX oxidase; Protoporphyrinogenase; not balanced as written (CI:-6)
rxn30422 | protoporphyrinogen oxidase, mitochondrial | 3 O2 + 2 ProtoporphyrinogenIX <=> 6 H2O + 2 Protoporphyrin | EC 1.3.3.4; KEGG R03222; MetaCyc PROTOPORGENOXI-RXN; BiGG PPPGOm; also called HemG; HemY; PPO; Protoporphyrinogen-IX:oxygen oxidoreductase; obsolete duplicate of rxn02304, rxn31241
rxn31241 | protoporphyrinogen oxidase (PPOX) | 3 O2 + 2 ProtoporphyrinogenIX <=> 6 H2O + 2 Protoporphyrin | EC 1.3.3.4; KEGG R03222; MetaCyc PROTOPORGENOXI-RXN; BiGG PPPGOm; also called HemG; HemY; PPO; Protoporphyrinogen-IX:oxygen oxidoreductase; obsolete duplicate of rxn02304, rxn30422
rxn32239 | Protoporphyrinogen oxidase | 3 O2 + 6 H+ + ProtoporphyrinogenIX => 6 H2O + Protoporphyrin | EC 1.3.3.4; also called Protoporphyrinogen-IX oxidase; Protoporphyrinogenase; not balanced as written (CI:-6); obsolete duplicate of rxn28460
rxn01724 | Bilirubin:oxygen oxidoreductase | O2 + 2 Bilirubin => 2 H2O + 2 Biliverdin | EC 1.3.3.5; KEGG R02394; MetaCyc BILIRUBIN-OXIDASE-RXN; Rhea 20980, 20981, 20982, 20983; also called bilirubin oxidase; bilirubin oxidase M-1
rxn00872 | Butanoyl-CoA:oxygen 2-oxidoreductase | Crotonyl-CoA + FADH2 => FAD + Butyryl-CoA | EC 1.3.3.6, 1.3.8.1, 1.3.99.-, 1.3.99.2, 1.3.99.3; KEGG R01175; BiGG ACOAD1f; Rhea 30731, 30732, 30733, 30734; also called R_Butanoyl_CoA_oxygen_2_oxidoreductase; acyl-CoA dehydrogenase (butanoyl-CoA); butyryl-coa dehydrogenase
rxn00946 | Palmitoyl-CoA:oxygen 2-oxidoreductase | FADH2 + (2E)-Hexadecenoyl-CoA => FAD + Palmitoyl-CoA | EC 1.3.3.6, 1.3.8.9, 1.3.99.-, 1.3.99.13, 1.3.99.3; KEGG R01279; BiGG ACOAD7f; Rhea 30747, 30748, 30749, 30750; also called R_Palmitoyl_CoA_oxygen_2_oxidoreductase; acyl-CoA dehydrogenase (hexadecanoyl-CoA); acyl-coa dehydrogenase (c16:0); palmitoyl-CoA:electron-transfer flavoprotein 2,3-oxidoreductase
rxn02679 | Octanoyl-CoA:oxygen 2-oxidoreductase | FADH2 + (2E)-Octenoyl-CoA => FAD + Octanoyl-CoA | EC 1.3.3.6, 1.3.99.-, 1.3.99.13, 1.3.99.3; KEGG R03777; BiGG ACOAD3f; Rhea 30943, 30944, 30945, 30946; also called R_Octanoyl_CoA_oxygen_2_oxidoreductase; acyl-CoA dehydrogenase (octanoyl-CoA); acyl-coa dehydrogenase (c8:0); octanoyl-CoA:electron-transfer flavoprotein 2-oxidoreductase
rxn02720 | Lauroyl-CoA:(acceptor) 2,3-oxidoreductase | FADH2 + (2E)-Dodecenoyl-CoA => FAD + Lauroyl-CoA | EC 1.3.3.6, 1.3.99.-, 1.3.99.13, 1.3.99.3; KEGG R03857; BiGG ACOAD5f; Rhea 31039, 31040, 31041, 31042; also called R_Lauroyl_CoA_acceptor__2_3_oxidoreductase; acyl-CoA dehydrogenase (dodecanoyl-CoA); acyl-coa dehydrogenase (c12:0); lauroyl-CoA:electron-transfer flavoprotein 2,3-oxidoreductase
rxn02803 | Tetradecanoyl-CoA:(acceptor) 2,3-oxidoreductase | FADH2 + (2E)-Tetradecenoyl-CoA => FAD + Myristoyl-CoA | EC 1.3.3.6, 1.3.99.-, 1.3.99.13, 1.3.99.3; KEGG R03990; BiGG ACOAD6f; Rhea 28358, 28359, 28360, 28361; also called R_Tetradecanoyl_CoA_acceptor__2_3_oxidoreductase; acyl-CoA dehydrogenase (tetradecanoyl-CoA); tetradecanoyl-CoA:electron-transfer flavoprotein 2,3-oxidoreductase
rxn03251 | Hexanoyl-CoA:(acceptor) 2,3-oxidoreductase | FADH2 + (2E)-Hexenoyl-CoA => FAD + Hexanoyl-CoA | EC 1.3.3.6, 1.3.8.1, 1.3.99.-, 1.3.99.13, 1.3.99.3; KEGG R04751; BiGG ACOAD2f; Rhea 31207, 31208, 31209, 31210; also called R_Hexanoyl_CoA_acceptor__2_3_oxidoreductase; acyl-CoA dehydrogenase (hexanoyl-CoA); acyl-coa dehydrogenase (c6:0); hexanoyl-CoA:electron-transfer flavoprotein 2,3-oxidoreductase
rxn03253 | Decanoyl-CoA:(acceptor) 2,3-oxidoreductase | FADH2 + (2E)-Decenoyl-CoA => FAD + Decanoyl-CoA | EC 1.3.3.6, 1.3.99.-, 1.3.99.13, 1.3.99.3; KEGG R04754; BiGG ACOAD4f; Rhea 28354, 28355, 28356, 28357; also called R_Decanoyl_CoA_acceptor__2_3_oxidoreductase; acyl-CoA dehydrogenase (decanoyl-CoA); acyl-coa dehydrogenase (c10:0); decanoyl-CoA:electron-transfer flavoprotein 2,3-oxidoreductase
rxn05828 | Acyl-CoA:oxygen 2-oxidoreductase | O2 + Acyl-CoA <=> H2O2 + trans-2-Enoyl-CoA | EC 1.3.3.6; KEGG R00388; not balanced as written (MI:C:2/H:4)
rxn07678 | R07888 | FADH2 + trans-2-Enoyl-OPC8-CoA => FAD + OPC8-CoA | EC 1.3.3.6; KEGG R07888
rxn07682 | R07892 | FADH2 + trans-2-Enoyl-OPC6-CoA => FAD + OPC6-CoA | EC 1.3.3.6; KEGG R07892
rxn07686 | R07896 | FADH2 + trans-2-Enoyl-OPC4-CoA => FAD + OPC4-CoA | EC 1.3.3.6; KEGG R07896
rxn07724 | R07934 | FADH2 + (2E,6Z,9Z,12Z,15Z,18Z,21Z)-Tetracosahepta-2,6,9,12,15,18,21-enoyl- CoA => FAD + (6Z,9Z,12Z,15Z,18Z,21Z)-Tetracosahexaenoyl-CoA | EC 1.3.3.6; KEGG R07934
rxn07740 | R07950 | FADH2 + (2E,6Z,9Z,12Z,15Z,18Z)-Tetracosahexa-2,6,9,12,15,18-enoyl-CoA => FAD + (6Z,9Z,12Z,15Z,18Z)-Tetracosapentaenoyl-CoA | EC 1.3.3.6; KEGG R07950
rxn09475 | acyl-CoA oxidase | O2 + strcoa => H2O2 + (2E)-Octadecenoyl-CoA | EC 1.3.3.6; MetaCyc ACYL-COA-OXIDASE-RXN, RXN-11026; BiGG ACOAO8p; Rhea 38971, 38972, 38973, 38974; also called acyl coenzyme A oxidase; acyl-CoA oxidase (octadecanoyl-CoA); acyl-CoA:oxygen 2-oxidoreductase; fatty acyl-CoA oxidase
rxn09476 | acyl-CoA oxidase | O2 + Palmitoyl-CoA => H2O2 + (2E)-Hexadecenoyl-CoA | EC 1.3.3.6; MetaCyc ACYL-COA-OXIDASE-RXN, RXN-11026; BiGG ACOAO7p; Rhea 40167, 40168, 40169, 40170; also called acyl coenzyme A oxidase; acyl-CoA oxidase (hexadecanoyl-CoA); acyl-CoA:oxygen 2-oxidoreductase; fatty acyl-CoA oxidase
rxn09477 | acyl-CoA oxidase | O2 + Myristoyl-CoA => H2O2 + (2E)-Tetradecenoyl-CoA | EC 1.3.3.6; MetaCyc ACYL-COA-OXIDASE-RXN, RXN-11026; BiGG ACOAO6p; Rhea 40183, 40184, 40185, 40186; also called acyl coenzyme A oxidase; acyl-CoA:oxygen 2-oxidoreductase; acyl-CpA oxidase (tetradecanoyl-CoA); fatty acyl-CoA oxidase
rxn09478 | acyl-CoA oxidase | O2 + Lauroyl-CoA => H2O2 + (2E)-Dodecenoyl-CoA | EC 1.3.3.6; MetaCyc ACYL-COA-OXIDASE-RXN, RXN-11026; BiGG ACOAO5p; Rhea 40171, 40172, 40173, 40174; also called acyl coenzyme A oxidase; acyl-CoA oxidase (dodecanoyl-CoA); acyl-CoA:oxygen 2-oxidoreductase; fatty acyl-CoA oxidase
rxn09479 | acyl-CoA oxidase | O2 + Decanoyl-CoA => H2O2 + (2E)-Decenoyl-CoA | EC 1.3.3.6; MetaCyc ACYL-COA-OXIDASE-RXN, RXN-11026; BiGG ACOAO4p; Rhea 40179, 40180, 40181, 40182; also called acyl coenzyme A oxidase; acyl-CoA oxidase (decanoyl-CoA); acyl-CoA:oxygen 2-oxidoreductase; fatty acyl-CoA oxidase
rxn19049 | acyl-CoA oxidase | O2 + ACYL-COA <=> H2O2 + TRANS-D2-ENOYL-COA | EC 1.3.3.6; MetaCyc ACYL-COA-OXIDASE-RXN; also called acyl coenzyme A oxidase; acyl-CoA:oxygen 2-oxidoreductase; fatty acyl-CoA oxidase; fatty acyl-coenzyme A oxidase; not balanced as written (MI:C:3/H:6)
rxn19050 | RXN-12669.c | O2 + Octanoyl-CoA => H2O2 + (2E)-Octenoyl-CoA | EC 1.3.3.6; MetaCyc ACYL-COA-OXIDASE-RXN, RXN-11026, RXN-12669; Rhea 40175, 40176, 40177, 40178; also called acyl coenzyme A oxidase; acyl-CoA oxidase; acyl-CoA:oxygen 2-oxidoreductase; fatty acyl-CoA oxidase
rxn19051 | acyl-CoA oxidase | O2 + ACYL-COA <=> H2O2 + TRANS-D2-ENOYL-COA | EC 1.3.3.6; MetaCyc ACYL-COA-OXIDASE-RXN; also called acyl coenzyme A oxidase; acyl-CoA:oxygen 2-oxidoreductase; fatty acyl-CoA oxidase; fatty acyl-coenzyme A oxidase; not balanced as written (MI:C:3/H:6); obsolete duplicate of rxn19049, rxn27674, rxn38014
rxn21058 | RXN-10696.c | O2 + OPC8-CoA => H2O2 + OPC8-trans-2-enoyl-CoA | EC 1.3.3.6; MetaCyc RXN-10696
rxn21059 | RXN-10696.x | O2 + OPC8-CoA => H2O2 + OPC8-trans-2-enoyl-CoA | EC 1.3.3.6; MetaCyc RXN-10696; obsolete duplicate of rxn21058, rxn38299
rxn21069 | RXN-10706.c | O2 + OPC6-CoA => H2O2 + OPC6-trans-2-enoyl-CoA | EC 1.3.3.6; MetaCyc RXN-10706
rxn21070 | RXN-10706.x | O2 + OPC6-CoA => H2O2 + OPC6-trans-2-enoyl-CoA | EC 1.3.3.6; MetaCyc RXN-10706; obsolete duplicate of rxn21069, rxn38303
rxn21071 | RXN-10707.c | O2 + OPC4-CoA => H2O2 + OPC4-trans-2-enoyl-CoA | EC 1.3.3.6; MetaCyc RXN-10707; also called RXN0A-10707
rxn21072 | RXN-10707.x | O2 + OPC4-CoA => H2O2 + OPC4-trans-2-enoyl-CoA | EC 1.3.3.6; MetaCyc RXN-10707; also called RXN0A-10707; obsolete duplicate of rxn21071, rxn32984, rxn38304
rxn21320 | RXN-11026.c | O2 + Saturated-Fatty-Acyl-CoA <=> H2O2 + TRANS-D2-ENOYL-COA | EC 1.3.3.6; MetaCyc RXN-11026
rxn22963 | RXN-12518.c | O2 + cis-5-enoyl-CoA <=> H2O2 + trans-2-cis-5-dienoyl-CoA | EC 1.3.3.6; MetaCyc RXN-12518
rxn22964 | RXN-12518.x | O2 + cis-5-enoyl-CoA <=> H2O2 + trans-2-cis-5-dienoyl-CoA | EC 1.3.3.6; MetaCyc RXN-12518; obsolete duplicate of rxn22963
rxn27674 | Acyl-CoA oxidase | O2 + ACYL-COA <=> H2O2 + TRANS-D2-ENOYL-COA | EC 1.3.3.6; MetaCyc ACYL-COA-OXIDASE-RXN; also called acyl coenzyme A oxidase; acyl-CoA:oxygen 2-oxidoreductase; fatty acyl-CoA oxidase; fatty acyl-coenzyme A oxidase; not balanced as written (MI:C:3/H:6); obsolete duplicate of rxn19049, rxn19051, rxn38014
rxn31221 | acyl-CoA oxidase | O2 + Butyryl-CoA => H2O2 + Crotonyl-CoA | EC 1.3.3.6; MetaCyc ACYL-COA-OXIDASE-RXN, RXN-11026; Rhea 41964, 41965, 41966, 41967; also called acyl coenzyme A oxidase; acyl-CoA:oxygen 2-oxidoreductase; fatty acyl-CoA oxidase; fatty acyl-coenzyme A oxidase
rxn31245 | acyl-CoA oxidase | O2 + Octanoyl-CoA => H2O2 + (2E)-Octenoyl-CoA | EC 1.3.3.6; MetaCyc ACYL-COA-OXIDASE-RXN, RXN-11026, RXN-12669; Rhea 40175, 40176, 40177, 40178; also called acyl coenzyme A oxidase; acyl-CoA:oxygen 2-oxidoreductase; fatty acyl-CoA oxidase; fatty acyl-coenzyme A oxidase; obsolete duplicate of rxn19050
rxn31260 | acyl-CoA oxidase | O2 + Hexanoyl-CoA => H2O2 + (2E)-Hexenoyl-CoA | EC 1.3.3.6; MetaCyc ACYL-COA-OXIDASE-RXN, RXN-11026; Rhea 40311, 40312, 40313, 40314; also called acyl coenzyme A oxidase; acyl-CoA:oxygen 2-oxidoreductase; fatty acyl-CoA oxidase; fatty acyl-coenzyme A oxidase
rxn31412 | R_Butanoyl_CoA_oxygen_2_oxidoreductase | Crotonyl-CoA + FADH2 => FAD + Butyryl-CoA | EC 1.3.3.6, 1.3.8.1, 1.3.99.-, 1.3.99.2, 1.3.99.3; KEGG R01175; BiGG ACOAD1f; Rhea 30731, 30732, 30733, 30734; also called Butanoyl-CoA:oxygen 2-oxidoreductase; acyl-CoA dehydrogenase (butanoyl-CoA); butyryl-coa dehydrogenase; obsolete duplicate of rxn00872
rxn31416 | R_Palmitoyl_CoA_oxygen_2_oxidoreductase | FADH2 + (2E)-Hexadecenoyl-CoA => FAD + Palmitoyl-CoA | EC 1.3.3.6, 1.3.8.9, 1.3.99.-, 1.3.99.13, 1.3.99.3; KEGG R01279; BiGG ACOAD7f; Rhea 30747, 30748, 30749, 30750; also called Palmitoyl-CoA:oxygen 2-oxidoreductase; acyl-CoA dehydrogenase (hexadecanoyl-CoA); acyl-coa dehydrogenase (c16:0); palmitoyl-CoA:electron-transfer flavoprotein 2,3-oxidoreductase; obsolete duplicate of rxn00946
rxn31439 | R_Octanoyl_CoA_oxygen_2_oxidoreductase | FADH2 + (2E)-Octenoyl-CoA => FAD + Octanoyl-CoA | EC 1.3.3.6, 1.3.99.-, 1.3.99.13, 1.3.99.3; KEGG R03777; BiGG ACOAD3f; Rhea 30943, 30944, 30945, 30946; also called Octanoyl-CoA:oxygen 2-oxidoreductase; acyl-CoA dehydrogenase (octanoyl-CoA); acyl-coa dehydrogenase (c8:0); octanoyl-CoA:electron-transfer flavoprotein 2-oxidoreductase; obsolete duplicate of rxn02679
rxn31441 | R_Lauroyl_CoA__acceptor__2_3_oxidoreductase | FADH2 + (2E)-Dodecenoyl-CoA => FAD + Lauroyl-CoA | EC 1.3.3.6, 1.3.99.-, 1.3.99.13, 1.3.99.3; KEGG R03857; BiGG ACOAD5f; Rhea 31039, 31040, 31041, 31042; also called Lauroyl-CoA:(acceptor) 2,3-oxidoreductase; R_Lauroyl_CoA_acceptor__2_3_oxidoreductase; acyl-CoA dehydrogenase (dodecanoyl-CoA); acyl-coa dehydrogenase (c12:0); obsolete duplicate of rxn02720
rxn31444 | R_Tetradecanoyl_CoA__acceptor__2_3_oxidoreductase | FADH2 + (2E)-Tetradecenoyl-CoA => FAD + Myristoyl-CoA | EC 1.3.3.6, 1.3.99.-, 1.3.99.13, 1.3.99.3; KEGG R03990; BiGG ACOAD6f; Rhea 28358, 28359, 28360, 28361; also called R_Tetradecanoyl_CoA_acceptor__2_3_oxidoreductase; Tetradecanoyl-CoA:(acceptor) 2,3-oxidoreductase; acyl-CoA dehydrogenase (tetradecanoyl-CoA); tetradecanoyl-CoA:electron-transfer flavoprotein 2,3-oxidoreductase; obsolete duplicate of rxn02803
rxn31450 | R_Hexanoyl_CoA__acceptor__2_3_oxidoreductase | FADH2 + (2E)-Hexenoyl-CoA => FAD + Hexanoyl-CoA | EC 1.3.3.6, 1.3.8.1, 1.3.99.-, 1.3.99.13, 1.3.99.3; KEGG R04751; BiGG ACOAD2f; Rhea 31207, 31208, 31209, 31210; also called Hexanoyl-CoA:(acceptor) 2,3-oxidoreductase; R_Hexanoyl_CoA_acceptor__2_3_oxidoreductase; acyl-CoA dehydrogenase (hexanoyl-CoA); acyl-coa dehydrogenase (c6:0); obsolete duplicate of rxn03251
rxn31451 | R_Decanoyl_CoA__acceptor__2_3_oxidoreductase | FADH2 + (2E)-Decenoyl-CoA => FAD + Decanoyl-CoA | EC 1.3.3.6, 1.3.99.-, 1.3.99.13, 1.3.99.3; KEGG R04754; BiGG ACOAD4f; Rhea 28354, 28355, 28356, 28357; also called Decanoyl-CoA:(acceptor) 2,3-oxidoreductase; R_Decanoyl_CoA_acceptor__2_3_oxidoreductase; acyl-CoA dehydrogenase (decanoyl-CoA); acyl-coa dehydrogenase (c10:0); obsolete duplicate of rxn03253
rxn31879 | - | FADH2 + OPC6-trans-2-enoyl-CoA => FAD + OPC6-CoA | EC 1.3.3.6
rxn32032 | - | FADH2 + OPC8-trans-2-enoyl-CoA => FAD + OPC8-CoA | EC 1.3.3.6
rxn32146 | - | FADH2 + OPC4-trans-2-enoyl-CoA => FAD + OPC4-CoA | EC 1.3.3.6
rxn32984 | RXN0A-10707 | O2 + OPC4-CoA => H2O2 + OPC4-trans-2-enoyl-CoA | EC 1.3.3.6; MetaCyc RXN-10707; obsolete duplicate of rxn21071, rxn21072, rxn38304
rxn35683 | acyl-CoA oxidase | O2 + Butyryl-CoA => H2O2 + Crotonyl-CoA | EC 1.3.3.6; MetaCyc ACYL-COA-OXIDASE-RXN, RXN-11026; Rhea 41964, 41965, 41966, 41967; also called acyl coenzyme A oxidase; acyl-CoA:oxygen 2-oxidoreductase; fatty acyl-CoA oxidase; fatty acyl-coenzyme A oxidase; obsolete duplicate of rxn31221, rxn38015
rxn35684 | acyl-CoA oxidase | O2 + strcoa => H2O2 + (2E)-Octadecenoyl-CoA | EC 1.3.3.6; MetaCyc ACYL-COA-OXIDASE-RXN, RXN-11026; BiGG ACOAO8p; Rhea 38971, 38972, 38973, 38974; also called acyl coenzyme A oxidase; acyl-CoA oxidase (octadecanoyl-CoA); acyl-CoA:oxygen 2-oxidoreductase; fatty acyl-CoA oxidase; obsolete duplicate of rxn09475
rxn35685 | acyl-CoA oxidase | O2 + Decanoyl-CoA => H2O2 + (2E)-Decenoyl-CoA | EC 1.3.3.6; MetaCyc ACYL-COA-OXIDASE-RXN, RXN-11026; BiGG ACOAO4p; Rhea 40179, 40180, 40181, 40182; also called acyl coenzyme A oxidase; acyl-CoA oxidase (decanoyl-CoA); acyl-CoA:oxygen 2-oxidoreductase; fatty acyl-CoA oxidase; obsolete duplicate of rxn09479
rxn35686 | acyl-CoA oxidase | O2 + Behenoyl-CoA => H2O2 + (2E)-docosenoyl-CoA | EC 1.3.3.6; MetaCyc ACYL-COA-OXIDASE-RXN, RXN-11026; also called acyl coenzyme A oxidase; acyl-CoA:oxygen 2-oxidoreductase; fatty acyl-CoA oxidase; fatty acyl-coenzyme A oxidase
rxn35687 | acyl-CoA oxidase | O2 + Lignoceroyl-CoA => H2O2 + (2E)-lignocerenoyl-CoA | EC 1.3.3.6; MetaCyc ACYL-COA-OXIDASE-RXN, RXN-11026; Rhea 40319, 40320, 40321, 40322; also called acyl coenzyme A oxidase; acyl-CoA:oxygen 2-oxidoreductase; fatty acyl-CoA oxidase; fatty acyl-coenzyme A oxidase
rxn35688 | acyl-CoA oxidase | O2 + Icosanoyl-CoA => H2O2 + (2E)-arachidoenoyl-CoA | EC 1.3.3.6; MetaCyc ACYL-COA-OXIDASE-RXN, RXN-11026; also called acyl coenzyme A oxidase; acyl-CoA:oxygen 2-oxidoreductase; fatty acyl-CoA oxidase; fatty acyl-coenzyme A oxidase
rxn35689 | acyl-CoA oxidase | O2 + cerotoyl-CoA => H2O2 + (2E)-cerotenoyl-CoA | EC 1.3.3.6; MetaCyc ACYL-COA-OXIDASE-RXN, RXN-11026; also called acyl coenzyme A oxidase; acyl-CoA:oxygen 2-oxidoreductase; fatty acyl-CoA oxidase; fatty acyl-coenzyme A oxidase
rxn35690 | acyl-CoA oxidase | O2 + Lauroyl-CoA => H2O2 + (2E)-Dodecenoyl-CoA | EC 1.3.3.6; MetaCyc ACYL-COA-OXIDASE-RXN, RXN-11026; BiGG ACOAO5p; Rhea 40171, 40172, 40173, 40174; also called acyl coenzyme A oxidase; acyl-CoA oxidase (dodecanoyl-CoA); acyl-CoA:oxygen 2-oxidoreductase; fatty acyl-CoA oxidase; obsolete duplicate of rxn09478, rxn38016
rxn35691 | acyl-CoA oxidase | O2 + Palmitoyl-CoA => H2O2 + (2E)-Hexadecenoyl-CoA | EC 1.3.3.6; MetaCyc ACYL-COA-OXIDASE-RXN, RXN-11026; BiGG ACOAO7p; Rhea 40167, 40168, 40169, 40170; also called acyl coenzyme A oxidase; acyl-CoA oxidase (hexadecanoyl-CoA); acyl-CoA:oxygen 2-oxidoreductase; fatty acyl-CoA oxidase; obsolete duplicate of rxn09476
rxn35692 | acyl-CoA oxidase | O2 + Myristoyl-CoA => H2O2 + (2E)-Tetradecenoyl-CoA | EC 1.3.3.6; MetaCyc ACYL-COA-OXIDASE-RXN, RXN-11026; BiGG ACOAO6p; Rhea 40183, 40184, 40185, 40186; also called acyl coenzyme A oxidase; acyl-CoA:oxygen 2-oxidoreductase; acyl-CpA oxidase (tetradecanoyl-CoA); fatty acyl-CoA oxidase; obsolete duplicate of rxn09477
rxn35693 | acyl-CoA oxidase | O2 + Hexanoyl-CoA => H2O2 + (2E)-Hexenoyl-CoA | EC 1.3.3.6; MetaCyc ACYL-COA-OXIDASE-RXN, RXN-11026; Rhea 40311, 40312, 40313, 40314; also called acyl coenzyme A oxidase; acyl-CoA:oxygen 2-oxidoreductase; fatty acyl-CoA oxidase; fatty acyl-coenzyme A oxidase; obsolete duplicate of rxn31260
rxn35694 | acyl-CoA oxidase | O2 + Behenoyl-CoA => H2O2 + (2E)-docosenoyl-CoA | EC 1.3.3.6; MetaCyc ACYL-COA-OXIDASE-RXN, RXN-11026; also called acyl coenzyme A oxidase; acyl-CoA:oxygen 2-oxidoreductase; fatty acyl-CoA oxidase; fatty acyl-coenzyme A oxidase; obsolete duplicate of rxn35686
rxn35695 | acyl-CoA oxidase | O2 + Lignoceroyl-CoA => H2O2 + (2E)-lignocerenoyl-CoA | EC 1.3.3.6; MetaCyc ACYL-COA-OXIDASE-RXN, RXN-11026; Rhea 40319, 40320, 40321, 40322; also called acyl coenzyme A oxidase; acyl-CoA:oxygen 2-oxidoreductase; fatty acyl-CoA oxidase; fatty acyl-coenzyme A oxidase; obsolete duplicate of rxn35687
rxn35696 | acyl-CoA oxidase | O2 + Icosanoyl-CoA => H2O2 + (2E)-arachidoenoyl-CoA | EC 1.3.3.6; MetaCyc ACYL-COA-OXIDASE-RXN, RXN-11026; also called acyl coenzyme A oxidase; acyl-CoA:oxygen 2-oxidoreductase; fatty acyl-CoA oxidase; fatty acyl-coenzyme A oxidase; obsolete duplicate of rxn35688
rxn35697 | acyl-CoA oxidase | O2 + cerotoyl-CoA => H2O2 + (2E)-cerotenoyl-CoA | EC 1.3.3.6; MetaCyc ACYL-COA-OXIDASE-RXN, RXN-11026; also called acyl coenzyme A oxidase; acyl-CoA:oxygen 2-oxidoreductase; fatty acyl-CoA oxidase; fatty acyl-coenzyme A oxidase; obsolete duplicate of rxn35689
rxn38014 | ACYL-COA-OXIDASE-RXN.n | O2 + ACYL-COA <=> H2O2 + TRANS-D2-ENOYL-COA | EC 1.3.3.6; MetaCyc ACYL-COA-OXIDASE-RXN; also called Acyl-CoA oxidase; acyl coenzyme A oxidase; acyl-CoA oxidase; acyl-CoA:oxygen 2-oxidoreductase; not balanced as written (MI:C:3/H:6); obsolete duplicate of rxn19049, rxn19051, rxn27674
rxn38015 | ACYL-COA-OXIDASE-RXN.n.maizeexp.BUTYRYL-COA_CROTONYL-COA | O2 + Butyryl-CoA => H2O2 + Crotonyl-CoA | EC 1.3.3.6; MetaCyc ACYL-COA-OXIDASE-RXN, RXN-11026; Rhea 41964, 41965, 41966, 41967; also called acyl coenzyme A oxidase; acyl-CoA oxidase; acyl-CoA:oxygen 2-oxidoreductase; fatty acyl-CoA oxidase; obsolete duplicate of rxn31221, rxn35683
rxn38016 | ACYL-COA-OXIDASE-RXN.n.maizeexp.CPD-7222_LAUROYLCOA-CPD | O2 + Lauroyl-CoA => H2O2 + (2E)-Dodecenoyl-CoA | EC 1.3.3.6; MetaCyc ACYL-COA-OXIDASE-RXN, RXN-11026; BiGG ACOAO5p; Rhea 40171, 40172, 40173, 40174; also called acyl coenzyme A oxidase; acyl-CoA oxidase; acyl-CoA oxidase (dodecanoyl-CoA); acyl-CoA:oxygen 2-oxidoreductase; obsolete duplicate of rxn09478, rxn35690
rxn38299 | RXN-10696.n | O2 + OPC8-CoA => H2O2 + OPC8-trans-2-enoyl-CoA | EC 1.3.3.6; MetaCyc RXN-10696; obsolete duplicate of rxn21058, rxn21059
rxn38303 | RXN-10706.n | O2 + OPC6-CoA => H2O2 + OPC6-trans-2-enoyl-CoA | EC 1.3.3.6; MetaCyc RXN-10706; obsolete duplicate of rxn21069, rxn21070
rxn38304 | RXN-10707.n | O2 + OPC4-CoA => H2O2 + OPC4-trans-2-enoyl-CoA | EC 1.3.3.6; MetaCyc RXN-10707; also called RXN0A-10707; obsolete duplicate of rxn21071, rxn21072, rxn32984
rxn38323 | RXN-11026.n | O2 + Saturated-Fatty-Acyl-CoA <=> H2O2 + TRANS-D2-ENOYL-COA | EC 1.3.3.6; MetaCyc RXN-11026; obsolete duplicate of rxn21320, rxn38324
rxn38324 | RXN-11026.x | O2 + Saturated-Fatty-Acyl-CoA <=> H2O2 + TRANS-D2-ENOYL-COA | EC 1.3.3.6; MetaCyc RXN-11026; obsolete duplicate of rxn21320, rxn38323
rxn00718 | 5,6-Dihydrouracil:oxygen oxidoreductase | O2 + Hydrouracil => H2O2 + Uracil | EC 1.3.3.7; KEGG R00975; MetaCyc DIHYDROURACIL-OXIDASE-RXN; Rhea 12384, 12385, 12386, 12387; also called dihydrouracil oxidase
rxn02067 | (S)-Tetrahydroberberine:oxigen oxidoreductase | 2 O2 + H+ + (S)-Canadine => 2 H2O2 + Berberine | EC 1.3.3.8; KEGG R02880; MetaCyc TETRAHYDROBERBERINE-OXIDASE-RXN; Rhea 13489, 13490, 13491, 13492; also called (S)-THB oxidase; (S)-tetrahydroberberine:oxygen oxidoreductase; tetrahydroberberine oxidase
rxn02642 | (S)-Tetrahydrocolumbamine:oxigen oxidoreductase | 2 O2 + H+ + Isocorypalmine => 2 H2O2 + Columbamine | EC 1.3.3.8; KEGG R03722; MetaCyc RXN-8698
rxn13952 | tetrahydropalmatine:oxygen oxidoreductase | 2 O2 + H+ + Tetrahydropalmatine => 2 H2O2 + Palmatine | EC 1.3.3.8; KEGG R08795; MetaCyc RXN-8699
rxn25080 | RXN-8698.v | 2 O2 + H+ + Isocorypalmine => 2 H2O2 + Columbamine | EC 1.3.3.8; KEGG R03722; MetaCyc RXN-8698; also called (S)-Tetrahydrocolumbamine:oxigen oxidoreductase; obsolete duplicate of rxn02642
rxn25081 | RXN-8699.v | 2 O2 + H+ + Tetrahydropalmatine => 2 H2O2 + Palmatine | EC 1.3.3.8; KEGG R08795; MetaCyc RXN-8699; also called tetrahydropalmatine:oxygen oxidoreductase; obsolete duplicate of rxn13952
rxn27287 | (S)-THB oxidase | 2 O2 + H+ + (S)-Canadine => 2 H2O2 + Berberine | EC 1.3.3.8; KEGG R02880; MetaCyc TETRAHYDROBERBERINE-OXIDASE-RXN; Rhea 13489, 13490, 13491, 13492; also called (S)-Tetrahydroberberine:oxigen oxidoreductase; (S)-tetrahydroberberine:oxygen oxidoreductase; tetrahydroberberine oxidase; obsolete duplicate of rxn02067
rxn02536 | loganin:oxygen oxidoreductase (ring cleaving) | NADPH + O2 + H+ + Loganin => 2 H2O + NADP + Secologanin | EC 1.3.3.9; KEGG R03555; MetaCyc 1.3.3.9-RXN; also called loganin:oxygen oxidoreductase (ring-cleaving); secologanin synthase
rxn04066 | loganate:oxygen oxidoreductase (ring cleaving) | NADPH + O2 + H+ + Loganate => 2 H2O + NADP + Secologanate | EC 1.3.3.9; KEGG R05833; MetaCyc RXN-4522
rxn17226 | loganin:oxygen oxidoreductase (ring-cleaving) | NADPH + O2 + H+ + Loganin => 2 H2O + NADP + Secologanin | EC 1.3.3.9; KEGG R03555; MetaCyc 1.3.3.9-RXN; also called loganin:oxygen oxidoreductase (ring cleaving); secologanin synthase; obsolete duplicate of rxn02536
rxn03627 | L-Tryptophan:oxygen alpha,beta-oxidoreductase | O2 + L-Tryptophan => H2O2 + alpha,beta-Didehydrotryptophan | EC 1.3.3.10; KEGG R05317; MetaCyc 1.4.3.17-RXN; Rhea 19901, 19902, 19903, 19904; also called L-tryptophan 2',3'-oxidase; L-tryptophan alpha,beta-dehydrogenase; tryptophan alpha,beta-oxidase
rxn05086 | 6-(2-Amino-2-carboxyethyl)-7,8-dioxo-7,8-dihydroquinoline-2,4- | 3 O2 + 6-(2-Amino-2-carboxyethyl)-7,8-dioxo-7,8-dihydroquinoline-2,4- dicarboxylate <=> 2 H2O + 2 H2O2 + H+ + Pyrroloquinoline-quinone | EC 1.3.3.11; also called dicarboxylate:oxygen oxidoreductase (cyclizing)
rxn11680 | 6-(2-Amino-2-carboxyethyl)-7,8-dioxo-7,8-dihydroquinoline-2,4-dicarboxylate:oxygen oxidoreductase (cyclizing) | 3 O2 + 6-(2-Amino-2-carboxyethyl)-7,8-dioxo-1,2,3,4,7,8-hexahydroquinoline- 2,4-dicarboxylate => 2 H2O + 2 H2O2 + H+ + Pyrroloquinoline-quinone | EC 1.3.3.11; KEGG R07353; MetaCyc RXN-11181; Rhea 10692, 10693, 10694, 10695
rxn17225 | 6-(2-amino-2-carboxyethyl)-7,8-dioxo-1,2,3,4,5,6,7,8-octahydroquinoline-2,4-dicarboxylate:oxygen oxidoreductase (cyclizing) [incorrect] | 3 O2 + H+ + 6-(2-Amino-2-carboxyethyl)-7,8-dioxo-1,2,3,4,7,8-hexahydroquinoline- 2,4-dicarboxylate => 2 H2O + 2 H2O2 + 2,4,6-tricarboxylic-pyrrolo[2,3-5,6]quinoline 8,9-quinone | EC 1.3.3.11; MetaCyc 1.3.3.11-RXN; also called 6-(2-amino-2-carboxyethyl)-7,8-dioxo-1,2,3,4,7,8-hexahydroquinoline-2,4-dicarboxylate:oxygen oxidoreductase (cyclizing); PqqC; pyrroloquinoline-quinone synthase; not balanced as written (CI:-2)
rxn00445 | L-Galactono-1,4-lactone:oxygen 3-oxidoreductase | O2 + L-Galactono-1,4-lactone => H2O2 + L-Ascorbate + H+ | EC 1.3.3.12; KEGG R00643; MetaCyc 1.3.3.12-RXN; Rhea 20617, 20618, 20619, 20620; also called L-galactono-1,4-lactone oxidase; L-galactonolactone oxidase
rxn40159 | cyclo(L-leucyl-L-phenylalanyl):oxygen oxidoreductase | O2 + Cyclo(L-leucyl-L-phenylalanyl) => H2O2 + Cyclo[(Z)-alpha,beta-didehydrophenylalanyl-L-leucyl] | EC 1.3.3.13; KEGG R10327; Rhea 35535, 35536, 35537, 35538
rxn40161 | cyclo(L-leucyl-L-phenylalanyl):oxygen oxidoreductase | 2 O2 + Cyclo(L-leucyl-L-phenylalanyl) => 2 H2O2 + H+ + Albonoursin | EC 1.3.3.13; KEGG R10329; MetaCyc RXN-14310; Rhea 35531, 35532, 35533, 35534
rxn47796 | unnamed reaction | 3 O2 + CoproporphyrinogenIII <=> 3 H2O2 + Coproporphyrin III | EC 1.3.3.15; MetaCyc RXN-17517; Rhea 43436, 43437, 43438, 43439